Module: Lysine degradation, bacteria, L-lysine => glutarate => succinate/acetyl-CoA
KEGG module M00957
Class: Pathway modules > Amino acid metabolism > Lysine metabolism

Reaction steps
1. L-Lysine => 5-Aminopentanamide. L-Lysine + Oxygen <=> 5-Aminopentanamide + CO2 + H2O (R00449, EC 1.13.12.2); catalysed by lysine 2-monooxygenase (davB, K00468).
2. 5-Aminopentanamide => 5-Aminopentanoate. 5-Aminopentanamide + H2O <=> 5-Aminopentanoate + Ammonia (R02273, EC 3.5.1.30); catalysed by 5-aminopentanamidase (davA, K01506).
3. 5-Aminopentanoate => 5-Oxopentanoate. 5-Aminopentanoate + 2-Oxoglutarate <=> 5-Oxopentanoate + L-Glutamate (R02274, EC 2.6.1.48); catalysed by 4-aminobutyrate aminotransferase / (S)-3-amino-2-methylpropionate transaminase / 5-aminovalerate transaminase (gabT, K07250), 5-aminovalerate/4-aminobutyrate aminotransferase (davT, gabT, K14268). Genes: E. coli gabT.
4. 5-Oxopentanoate => Glutarate. 5-Oxopentanoate + NAD+ + H2O <=> Glutarate + NADH + H+ (R02401, EC 1.2.1.20); catalysed by succinate-semialdehyde dehydrogenase / glutarate-semialdehyde dehydrogenase (gabD, K00135). Genes: budding yeast UGA2; E. coli gabD.
5. Glutarate + 2-Oxoglutarate => (S)-2-Hydroxyglutarate + Succinate. Glutarate + 2-Oxoglutarate + Oxygen <=> (S)-2-Hydroxyglutarate + Succinate + CO2 (R12216, EC 1.14.11.64); catalysed by glutarate dioxygenase (csiD, K15737). Genes: E. coli glaH.
6. (S)-2-Hydroxyglutarate => 2-Oxoglutarate. (S)-2-Hydroxyglutarate + Quinone <=> 2-Oxoglutarate + Hydroquinone (R12217, EC 1.1.5.13); catalysed by (S)-2-hydroxyglutarate dehydrogenase (lhgO, K15736). Genes: E. coli lhgD.
7. From the product of step 4: Glutarate => Glutaryl-CoA. Glutarate + Succinyl-CoA <=> Glutaryl-CoA + Succinate (R13035, EC 2.8.3.-); catalysed by glutaryl-CoA transferase (gcdG, caiB, K01041).
8. Glutaryl-CoA => Crotonoyl-CoA. Glutaryl-CoA + Electron-transferring flavoprotein <=> Crotonoyl-CoA + Reduced electron-transferring flavoprotein + CO2 (R02488, EC 1.3.8.6); catalysed by glutaryl-CoA dehydrogenase (GCDH, gcdH, K00252). Genes: human GCDH.
9. Crotonoyl-CoA => (S)-3-Hydroxybutanoyl-CoA. (S)-3-Hydroxybutanoyl-CoA <=> Crotonoyl-CoA + H2O (R03026, EC 4.2.1.150, 4.2.1.17); catalysed by enoyl-CoA hydratase (paaF, echA, K01692), 3-hydroxyacyl-CoA dehydrogenase / enoyl-CoA hydratase / 3-hydroxybutyryl-CoA epimerase (fadJ, K01782), 3-hydroxyacyl-CoA dehydrogenase / enoyl-CoA hydratase / 3-hydroxybutyryl-CoA epimerase / enoyl-CoA isomerase (fadB, K01825). Genes: Arabidopsis ECHIA; E. coli paaF, fadJ, fadB.
10. (S)-3-Hydroxybutanoyl-CoA => Acetoacetyl-CoA. (S)-3-Hydroxybutanoyl-CoA + NAD+ <=> Acetoacetyl-CoA + NADH + H+ (R01975, EC 1.1.1.35); catalysed by 3-hydroxyacyl-CoA dehydrogenase / enoyl-CoA hydratase / 3-hydroxybutyryl-CoA epimerase (fadJ, K01782), 3-hydroxyacyl-CoA dehydrogenase / enoyl-CoA hydratase / 3-hydroxybutyryl-CoA epimerase / enoyl-CoA isomerase (fadB, K01825). Genes: E. coli fadJ, fadB.
11. Acetoacetyl-CoA => Acetyl-CoA. 2 Acetyl-CoA <=> CoA + Acetoacetyl-CoA (R00238, EC 2.3.1.16, 2.3.1.9); catalysed by acetyl-CoA C-acetyltransferase (ACAT, atoB, K00626). Genes: human ACAT1, ACAT2; budding yeast ERG10; Arabidopsis AACT1, ACAT2; E. coli atoB, yqeF.

Required orthologs, block by block
1. lysine 2-monooxygenase (davB, K00468)
2. 5-aminopentanamidase (davA, K01506)
3. 5-aminovalerate/4-aminobutyrate aminotransferase (davT, gabT, K14268) or 4-aminobutyrate aminotransferase / (S)-3-amino-2-methylpropionate transaminase / 5-aminovalerate transaminase (gabT, K07250)
4. succinate-semialdehyde dehydrogenase / glutarate-semialdehyde dehydrogenase (gabD, K00135)
5. [glutarate dioxygenase (csiD, K15737), then (S)-2-hydroxyglutarate dehydrogenase (lhgO, K15736)] or [glutaryl-CoA transferase (gcdG, caiB, K01041), then glutaryl-CoA dehydrogenase (GCDH, gcdH, K00252), then [enoyl-CoA hydratase (paaF, echA, K01692) or 3-hydroxyacyl-CoA dehydrogenase / enoyl-CoA hydratase / 3-hydroxybutyryl-CoA epimerase / enoyl-CoA isomerase (fadB, K01825) or 3-hydroxyacyl-CoA dehydrogenase / enoyl-CoA hydratase / 3-hydroxybutyryl-CoA epimerase (fadJ, K01782)], then [3-hydroxyacyl-CoA dehydrogenase / enoyl-CoA hydratase / 3-hydroxybutyryl-CoA epimerase / enoyl-CoA isomerase (fadB, K01825) or 3-hydroxyacyl-CoA dehydrogenase / enoyl-CoA hydratase / 3-hydroxybutyryl-CoA epimerase (fadJ, K01782)], then acetyl-CoA C-acetyltransferase (ACAT, atoB, K00626)]

Logical definition
K00468 K01506 (K14268,K07250) K00135 ((K15737 K15736),(K01041 K00252 (K01692,K01825,K01782) (K01825,K01782) K00626))

Organisms with the complete set
  194 genomes: Bacteria 194
  Including Metapseudomonas resinovorans, Metapseudomonas furukawaii, Metapseudomonas otitidis, Metapseudomonas lalkuanensis, Pseudomonas citronellolis, Pseudomonas multiresinivorans

Pathways
  Lysine degradation (map00310)
  Metabolic pathways (map01100)
  Microbial metabolism in diverse environments (map01120)

References
  Thompson MG et al. Massively Parallel Fitness Profiling Reveals Multiple Novel Enzymes in Pseudomonas putida Lysine Metabolism. mBio 10:e02577-18 (2019) PMID:31064836
